A compound

Properties
* Formula: C21H27NO2. HCl
* Exact mass: 361.1809
* Mol weight: 361.90

Name of this compound: Dialicor
KEGG compound C12886
Also called: Etafenone hydrochloride

Comment
* Same as: D01440

Cross-references
* CAS: 2192-21-4
* PubChem: 583275
* ChEBI: 31473
* J-GLOBAL: J300.839H
